Curated chemical-gene interactions, Comparative Toxicogenomics Database
Organism: Homo sapiens

The compound analog results in decreased activity of protein:
- ALDH1A1 (PMID 25450233)

Interactions in context:
- [the compound co-treated with XDH protein] results in increased activity of CASP3 protein (PMID 19268487)
- CAT protein inhibits the reaction [[[the compound co-treated with XDH protein] results in increased abundance of Superoxides] which results in increased secretion of TGFB1 protein] (PMID 19268487)
- [the compound co-treated with XDH protein] results in decreased activity of KCNH2 protein (PMID 12531891, 14973143)
- MAPT protein mutant form results in decreased abundance of the compound (PMID 39172838)
- PF-06840003 inhibits the reaction [MAPT protein mutant form results in decreased abundance of the compound] (PMID 39172838)
- [[the compound co-treated with XDH protein] results in increased abundance of Superoxides] which results in increased secretion of TGFB1 protein (PMID 19268487)

Effects on cell and tissue processes:
- [[Polystyrenes results in increased abundance of Microplastics] which affects metabolic process] which results in increased abundance of the compound, in Liver, Epithelial Cells, Cell Line, Transformed (PMID 38065500)
- manganese(III)-tetrakis(4-benzoic acid)porphyrin inhibits the reaction [[the compound co-treated with XDH protein] results in increased positive regulation of reactive oxygen species biosynthetic process], in HEK293 Cells (PMID 12531891)
- [the compound co-treated with XDH protein] results in increased positive regulation of reactive oxygen species biosynthetic process, in HEK293 Cells (PMID 12531891)
- [ochratoxin A affects regulation of cellular metabolic process] which results in increased abundance of the compound, in Kidney Tubules, Proximal, Cell Line (PMID 30559759)
- [potassium bromate affects regulation of cellular metabolic process] which results in decreased abundance of the compound, in Kidney Tubules, Proximal, Cell Line (PMID 30559759)
- [[Omeprazole results in increased susceptibility to Cisplatin] which affects xanthine metabolic process] which affects the abundance of the compound, in A549 Cells (PMID 35447140)
- [ortho-topolin riboside affects xanthine metabolic process] which results in increased abundance of the compound, in A549 Cells (PMID 38325522)
- [shuanghuang shengbai affects xanthine metabolic process] which affects the abundance of the compound, in Lung, Cell Line, Tumor, Serum (PMID 36933457)

Compound: Xanthine (MeSH D019820)
